Dpp__Pathway_11Jun2013 (GINsim logical model, repository sybila/biodivine-boolean-models)

Publication: PMID 12239569, PMID 18588885, PMID 21385708, PMID 22710168, PMID 22257639

Drosophila DPP (TGF-beta homolog) signalling pathway is triggered by ligand-induced formation of heterotetrameric complexes consisting of two type II receptors and two type I receptors with intrinsic serine/threonine kinase activity. 
The type I receptor (SAX or TKV) is phosphorylated by the constitutively active type II receptor kinase (Punt). Consequently, the complex becomes active and phosphorylates the receptor-regulated Smads (R-Smads). 
Phosphorylated R-Smads (MAD and Smox) form complexes with a common-mediator Smad (Medea) and translocate into the nucleus, where they regulate the transcription of target genes in co-operation with other transcription factors (nejire, schnurri). 
DPP is a morphogen, i.e. a molecule distributed in a concentration gradient that elicits different cell fates as a function of its concentration, thereby organizing a series of cell types in a defined spatial array. 
In response to DPP gradient, cells adopt different fates. 
The establishment of dpp gradient involves the proteins SOG and TSG. 
These proteins together capture the DPP ligand and prevent its binding to the receptor (Punt). 
The heteromeric complex (SOG, DPP, TSG) then release the DPP ligand, a process involving the cleavage of SOG by Tolloid (a metalloprotease). 
Other TGF-beta signals, Glass-bottom-boa (GBB) and Screw (SCW), help DPP to potentiate cells to respond. SCW and GBB are never expressed together in the same region and affect different cells during: 

i) early D/V patterning of the embryo and specification/differentiation of dorsal cells (if there is no screw, dpp alone is unable to establish the D/V pattern and embryo lack amnioserosa); 
ii) the development of adult structures such as the wing. 
GBB or SCW form heterodimeric complexes with DPP. These heterodimers can only signal through TKV, while SCW/SCW and GBB/GBB signals trough SAX, and DPP/DPP trough TKV and SAX. 
To model DPP signalling and the formation of the gradient, we have considered three different levels for the TKV receptor (0, 1, 2) and the MADMED effector (0, 1, 2). The regulatory graph also accounts for the potentiation of responding cells due to association of DPP and SCW, or of DPP and GBB.
Activated by MADMED, DAD is a pathway inhibitor that can modulate the pathway activity  from high to low signalling. DAD works by abrogating the phosphorylation of the MADMED complex by TKV or SAX, thus involving a negative circuit between DAD and the MADMED complex. 
In addition, BRK another inhibitor of the DPP pathway can block the transcription of dad. 
Our model reproduces the formation of the DPP signalling gradient and accounts for the role of the heterodimers signalling in cell potentiation. 
To simulate DPP signalling, we start from an initial state corresponding to non differentiated cell, that can receives high or low level of DPP signal. 
The use of ternary nodes enables us to account for differential effects of different DPP levels (gradient). 
The cells receiving high level expression display the hetero-dimers SCW/DPP or GBB/DPP and 
correspond to Tld expression area, which promotes DPP gradient formation. 
In presence of medium DPP, TSG and SOG but no TLD are initially needed to capture homo- or hetero-dimer, diminishing pathway signalling intensity (expression level 1 for TKV and MADMED). 
In presence of high pathway signalling, two situations occur: 
i) in cells potentiated by SCW: a sequestering complex (SOG/TSG/ DPP/SCW) will release the signalling molecule upon TLD clivage, in addition to normal DPP signalling. This leads to a higher signal transduction. 
ii) in cells potentiated by GBB, the situation is similar but involve a different heterodimer (GBB/DPP). 
These situations correspond to two different stable states with high TKV and MADMED (level 2), denoting that more receptors are required to enable a higher level of nuclear MADMED. 
We consider five different initial states: 
i) the first one  corresponds to the absence of signalling, i.e. absence of DPP; 
ii) the second one corresponds to medium signalling, characterized by the presence of Dpp at level 1 and of SCW; 
iii) the third one corresponds to medium signalling, characterized by the presence of Dpp at level 1 and of GBB);
iv) the fourth one corresponds to the presence of DPP at level 2 and of SCW; 
v) the last one corresponds to the presence of DPP at level 2 and of  GBB. 
These set of initial states enable the simulation of five situations. No signalling,  two medium and  two high signalling that characterize the behavior of the pathway. The stable state obtained with the no signalling simulation shows the absence of binding of the ligands to the receptors TKV and Punt (level of expression 0) and the non activation of target nodes. These medium signals simulations in presence of DPP, show the activation of the receptors (level of expression 1) and subsequent signalling cascade leading to the activation of pathway's targets. These medium signal are defined by the level of expression 1 for DPP, MADMED and TKV while in the high signalling sets, these nodes are expressed at level 2. 
The node Tkv is multi-valued because the high signalling is characterized by the binding of hetero dimers (DPP/SCW or DPP/GBB) signalling through TKV. Note that GBB and SCW don't have the same expression pattern.


Species
- screw: symbol Scw; levels 0-1; fixed. Screw (SCW) potentiates DPP signaling during early D/V patterning of the embryo (Arora et al., 1994).  In the absence of SCW function, DPP alone is unable to establish two distinct thresholds at their normal position  (dorsal ectoderm and amnioserosa) (Nguyen et al., 1998; Eldar et al., 2002).
- The Twisted Gastrulation: symbol Tsg; levels 0-1; fixed. TSG (Twisted-gastrulation) protein is a secreted protein required to specify the fate of the dorsal midline cells  (Mason et al., 1997; Eldar et al., 2002). TSG participates in the formation of the gradient expression of DPP, by forming a complex with SOG, which sequesters DPP/DPP, DPP/SCW or DPP/GBB dimers.
- Tolloid: symbol Tld; levels 0-1; fixed. tolloid (tld) transcripts are detected in precellular cleavage cycle 10 embryos in a broad dorsal-on/ventral-off pattern of expression. This temporal and spatial pattern is very similar to that seen for DPP.  TLD encodes the Drosophila homolog of the vertebrate BMP-1 metalloprotease (Shimell et al., 1991).  It may thus be involved in the activation of SCW through the cleaving of SOG, leading to release the heterodimer  DPP/SCW by the SOG/DPP/SCW or Sog/DPP/SCW/TSG complexes.TLD cleavage is stimulated by DPP binding.  (Aurora et al.,1994; Yu et al., 2000; Eldar et al., 2002).
- Brinker: symbol Brk; levels 0-1. BRK (Brinker) plays essential roles in the regulation of most DPP targets.  BRK binds to the enhancers of dpp target genes and functions as a constitutive repressor (Kirkpatrick et al., 2001; Rushlow et al., 2001; Saller and Bienz, 2001). This repression is controlled by a SHN/MADMED (SMM) complex that antagonizes transcriptional activation by binding to brinker regulatory regions (Gao and Laughon, 2006; Gao et al., 2005; Muller et al., 2003; Pyrowolakis et al., 2004).  Thus, DPP regulates its target genes through two mechanisms: (I) directly by activating gene expression; (ii)  indirectly by
- Decanpetaplegic: symbol Dpp; levels 0-2; fixed. Decapentaplegic (DPP) is the morphogen responsible of DV polarity (Ferguson et al., 1992).  Its primary pattern is established in the dorsal ectoderm by repression in more ventral regions by Dorsal (Ray et al., 1991). DPP regulates target genes through two mechanisms: directly by activating gene expression, or indirectly by SHN-dependent repression of BRK (Yao et al., 2008). During embryonic development, DPP is essential for  formation of the dorsal-ventral (D/V) axis (Wharton et al.,1993), the subdivision of the mesoderm into somatic versus visceral or cardiac components (Yu et al., 2000), th
- Daugthers against Dpp: symbol Dad; levels 0-1. Daughters against DPP (DAD) is an I-Smad that exclusively inhibits DPP signaling mediated through MAD  by blocking its phosphorylation by SAX and TKV. DAD interact with TKV and SAX physically to mediate its inhibition. (Kamiya et al., 2008)
- Schnurrri: symbol Shn; levels 0-1; fixed. SHN encodes a large protein containing eight zinc fingers (Arora et al., 1995; Grieder et al., 1995; Staehling-Hampton et al., 1995). The C-terminal 600 amino of SHN, including zinc fingers six to eight, is sufficient to repress brk transcription in vivo upon DPP signaling (Muller et al., 2003). This repression is mediated by a SHN/MADMED (SMM) complex, which antagonizes transcriptional activation by binding to a GRCGNC(N5)GTCTG motif (Gao and Laughon, 2006; Gao et al., 2005; Muller et al., 2003; Pyrowolakis et al., 2004).
- glass-bottom-boat: symbol Gbb; levels 0-1; fixed. Glass-bottom-boat (GBB) potentiates DPP signalling during the development of adult structures such as the wing  (Chen et al., 1998; Khalsa et al., 1998; Haerry et al., 1998).
- Sax: levels 0-1. Screw/Screw (SCW/SCW) dimer signals through SAX, while TKV is required for  DPP/DPP and DPP/Screw  dimers signalling (Nguyen et al. 1998, Eldar et al., 2002).
- Thick-veins: symbol Tkv; levels 0-2. DPP signaling is initiated by binding of the ligand to a complex of the type I and type II serine/threonine kinase  receptors, Thickveins (TKV) and Punt, respectively (Xu et al., 1998).  Activated TKV phosphorylates the BMP-specific Smad Mothers against DPP (MAD), leading to its association  with the co-Smad Medea (MED) and accumulation of the MADMED complex in the nucleus.  Loss of TKV in the embryo and in imaginal discs mimics the loss of DPP function (Nellen et al., 1994; Terracol and  Lengyel, 1994; Burke and Basler, 1996).
- Nejire: symbol Nej; levels 0-1; fixed. Nejire (NEJ) is a transcriptional co-activator that is conserved in metazoans. It acts as a co-activator by bridging interactions between DNA- binding transcription factors and the basal transcription machinery and by affecting the access of factors to DNA through their intrinsic acetyltransferase (AT) activity (Lilja et al., 2003, 2007).
- Short gastrulation: symbol Sog; levels 0-1. SOG (Short gastrulation) is a secreted factor generating an activity gradient of DPP involved in the specification of  dorsal embryonic cell fates by preventing its interaction with TKV. SOG diffuses dorsally to transport and limit DPP activity by preventing ligand binding (Holley et al., 1996; Yu et al., 2000; Eldar et al., 2002).
- Mad/Med: symbol MadMed; levels 0-2. Activated TKV phosphorylates the mad (MP-specific Smad Mothers against DPP), leading to its association with MED (co-Smad Medea) and to the accumulation of the MADMED complex in the nucleus.  MAD and MED-binding sites have been found in the promoters of many DPP responsive genes (Yao et al., 2008). All MED sites can also bind MAD, but some MAD sites do not bind MED sites (Xu et al., 1998).
- Punt: levels 0-1; fixed. Punt is a transmembrane serine/threonine kinases type II receptor for DPP.  Upon ligand binding, Punt phosphorylates the Type I receptor (TKV or SAX) by forming a heteromeric complex,  leading to the phosphorylation of Smad proteins (Letsou et al., 1995; Yu et al., 2000).
- Targets: levels 0-1. DPP targets include optomotor blind and spalt in the imaginal wing disc (Yu et al., 2000), as well as dorsocross,  tinman, bagpipe and eve in the dorsal mesoderm during specification and diversification.

Logical rules
- Brinker: level 1 if not MadMed:1 and not Shn:1; level 0 if active inputs are exactly {Shn, MadMed}; otherwise 0
   inputs: Schnurrri (inhibits), Mad/Med (inhibits)
   PMID 11262410, PMID 11159914, PMID 11306550, PMID 16829514, PMID 16109720, PMID 12705870
- Daugthers against Dpp: level 1 if MadMed:2 and not Brk; otherwise 0
   inputs: Brinker (inhibits), Mad/Med (activates)
   PMID 18588885, PMID 7697720
- Sax: level 1 if Punt and (Gbb:1 or Scw:1 or Dpp) and not Sog; otherwise 0
   inputs: screw (activates), Decanpetaplegic (activates), glass-bottom-boat (activates), Short gastrulation (inhibits), Punt (activates)
   PMID 9694800, PMID 12239569
- Thick-veins: level 2 if Punt and Dpp:2 and not (Sog or Tsg); level 1 if Punt and (Dpp:1 or Scw or Gbb) and not (Sog or Tsg) and not Dpp:2; otherwise 0
   inputs: screw (activates), The Twisted Gastrulation (inhibits), Decanpetaplegic (activates), Decanpetaplegic (activates), glass-bottom-boat (activates), Short gastrulation (inhibits), Punt (activates)
   PMID 9694800, PMID 8044837, PMID 8001784, PMID 8903352
- Short gastrulation: level 1 if not Tld; otherwise 0
   inputs: Tolloid (inhibits)
   PMID 8752215, PMID 10769238, PMID 12239569
- Mad/Med: level 2 if Tkv:2 and not Dad:1; level 1 if (Tkv:1 or Sax:1) and not Dad:1 and not Tkv:2; level 1 if Tkv:2 and Dad:1; otherwise 0
   inputs: Daugthers against Dpp (inhibits), Sax (activates), Thick-veins (activates), Thick-veins (activates)
   PMID 18506030, PMID 9694800
- Targets: level 1 if MadMed and Nej:1 and not Brk:1; otherwise 0
   inputs: Brinker (inhibits), Nejire (activates), Mad/Med (activates), Mad/Med (activates)